Reaction: H2O + Hemoglobin <-> hydrolyzed Hemoglobin (SABIO-RK)

Bacillus alcalophilus: Serine endopeptidases (EC 3.4.21), P27693. Source: Kinetic and molecular properties of Bacillus subtilis IBTC-3 subtilisin (PMID 15649780).
  Hemoglobin + H2O => hydrolyzed Hemoglobin; rate law Michaelis-Menten; pH 8, 30 °C; kcat/Km(Hemoglobin) 2.9e+07 M^-1 s^-1, Km(Hemoglobin) 4e-05 M, concentration(unknown compound) 3e-11 mol, kcat 1200 s^-1, concentration(Hemoglobin) 0.005 to 0.025
Bacillus subtilis: subtilisin (EC 3.4.21.62). Source: Kinetic and molecular properties of Bacillus subtilis IBTC-3 subtilisin (PMID 15649780).
  H2O + Hemoglobin => hydrolyzed Hemoglobin; rate law Michaelis-Menten; pH 8, 30 °C; Km(Hemoglobin) 9e-05 M, concentration(unknown compound) 3e-11 mol, concentration(Hemoglobin) 0.005 to 0.025, kcat/Km(Hemoglobin) 1e+07 M^-1 s^-1, kcat 850 s^-1